MNXR123169: formate dehydrogenase (acceptor)

Reaction: CO2 + 2 a reduced ferredoxin [iron-sulfur] cluster + H(+) = 2 an oxidized ferredoxin [iron-sulfur] cluster + formate
Mass and charge balanced.
Compounds:
- CO2 (MNXM13; chebi:16526), CO2, charge 0, SMILES O=C=O
- a reduced ferredoxin [iron-sulfur] cluster (MNXM169; metacycM:Reduced-ferredoxins), Fe2S2*8, charge 1, SMILES [*][*][Fe+2]1([*][*])[S-2][Fe+3]([*][*])([*][*])[S-2]1
- H(+) (MNXM1; mnx:PROTON), H, charge 1, SMILES [H+]
- an oxidized ferredoxin [iron-sulfur] cluster (MNXM178; metacycM:Oxidized-ferredoxins), Fe2S2*8, charge 2, SMILES [*][*][Fe+3]1([*][*])[S-2][Fe+3]([*][*])([*][*])[S-2]1
- formate (MNXM39; chebi:15740), CHO2, charge -1, SMILES [H]C(=O)[O-]
EC numbers: 1.17.98.4 (formate dehydrogenase (acceptor))

The same reaction in each source database:
- MetaCyc RXN0-3281: formate + 2 an oxidized ferredoxin [iron-sulfur] cluster => CO2 + H+ + 2 a reduced ferredoxin [iron-sulfur] cluster
